Organism: Shigella flexneri

Sub-pathway: D-glyceraldehyde 3-phosphate and glycerone phosphate from D-tagatose 6-phosphate
Step 2 of 2: D-tagatose-1,6-bisphosphate aldolase subunit GatY, gene gatY (SF2158), UniProt Q83QY5, EC 4.1.2.40
  D-tagatofuranose 1,6-bisphosphate = D-glyceraldehyde 3-phosphate + dihydroxyacetone phosphate [RHEA:22948]
  Cofactors: Zn(2+)
  Evidence for the pathway: by sequence model
Step 2 of 2: D-tagatose-1,6-bisphosphate aldolase subunit GatZ, gene gatZ (SF2157), UniProt Q83KH7
  Function: Component of the tagatose-1,6-bisphosphate aldolase GatYZ that is required for full activity and stability of the Y subunit. Could have a chaperone-like function for the proper and stable folding of GatY. When expressed alone, GatZ does not show any aldolase activity. Is involved in the catabolism of galactitol.
  Evidence for the pathway: by sequence model
Step 2 of 2: D-tagatose-1,6-bisphosphate aldolase subunit KbaZ, gene kbaZ (SF3167), UniProt Q83JH9
  Function: Component of the tagatose-1,6-bisphosphate aldolase KbaYZ that is required for full activity and stability of the Y subunit. Could have a chaperone-like function for the proper and stable folding of KbaY. When expressed alone, KbaZ does not show any aldolase activity.
  Evidence for the pathway: by sequence model

Pathway: D-tagatose 6-phosphate degradation (carbohydrate metabolism) in Shigella flexneri.
